Defective MMAA causes MMA, cblA type

Organism: Homo sapiens
Source: Reactome R-HSA-3359475

Defects in MMAA cause methylmalonic aciduria type cblA (cblA aka methylmalonic aciduria type A or vitamin B12-responsive methylmalonic aciduria of cblA complementation type; MIM:251100). Affected individuals accumulate methylmalonic acid in the blood and urine and are prone to potentially life threatening acidotic crises in infancy or early childhood (Dobson et al. 2002, Lerner-Ellis et al. 2004).
PMID: 12438653, 15523652

Part of: Defects in cobalamin (B12) metabolism

Steps:

Step 1: Defective MMAA does not protect MUT
Failed reaction: it does not take place, and no products form. Normal inputs: AdoCbl + 2xMMAA mutants:2xMUT
Compartment: mitochondrial matrix
Methylmalonic aciduria type A protein (MMAA) is thought to act as a chaperone to MUT, the enzyme which utilises adenosylcobalamin (AdoCbl) as a cofactor. MMAA is suggested to play a dual role with regards to MUT protection and reactivation. Some AdoCbl-dependent enzymes undergo suicide inactivation after catalysis due to the oxidative inactivation of Cbl. MMAA is thought to play a protective role to prevent MUT being inactivated in this way. Defects in MMAA cause methylmalonic aciduria type cblA (cblA aka methylmalonic aciduria type A or vitamin B12-responsive methylmalonicaciduria of cblA complementation type; MIM:251100). Affected individuals accumulate methylmalonic acid in the blood and urine and are prone to potentially life threatening acidotic crises in infancy or early childhood. Mutations causing cblA include MMAA Q95*, R145*, Y207C and D87Ifs*11 (Dobson et al. 2002, Lerner-Ellis et al. 2004).
Where:
  AdoCbl = cobamamide
  2xMMAA mutants:2xMUT = complex of 2xMUT, 2 MMAA mutants
  2xMUT = complex of 2 MUT (MMUT)
  MMAA mutants = any of MMAA Q95*, MMAA R145*, MMAA Y207C, MMAA K88Ifs*9
  MMAA K88Ifs*9: with Replacement of residues 88 to 95 by INLNFILV
PMID: 16866376, 12438653, 21138732, 2567699, 20876572, 15523652, 16281286

Genes (2): MMAA, MMUT